9 reactions in ModelSEED biochemistry, ordered through shared intermediates.

1. RXN-11113.c (rxn21406): ATP + H+ + SALC <=> PPi + salicylate-adenylate
2. unnamed reaction (rxn40563): ACP + salicylate-adenylate <=> AMP + H+
3. RXN-9377.c (rxn25529): ATP + H+ + L-Threonine <=> PPi + L-threonyl-AMP
4. unnamed reaction (rxn41975): ACP + L-threonyl-AMP <=> AMP + H+
5. unnamed reaction (rxn43667): Threonyl-PmsG + S-salicyl-PmsE <=> H+ + ACP + Salicyl-threonyl-PmsG
6. unnamed reaction (rxn45991): Salicyl-threonyl-PmsG <=> H2O + Salicylmethyloxazolinyl-PmsG
7. unnamed reaction (rxn42297): N-hydroxyhistamine + Salicylmethyloxazolinyl-PmsG <=> ACP + pre-pseudomonine
8. unnamed reaction (rxn46753): pre-pseudomonine <=> 2-hydroxy-N-[2-[2-(1H-imidazol-5-yl)ethyl]-5-methyl-3-oxo-1,2-oxazolidin-4-yl]benzamide
9. unnamed reaction (rxn48121): NADPH + O2 + H+ + Histamine => H2O + NADP + N-hydroxyhistamine. EC 1.14.13.M66

These steps belong to the MetaCyc pathway pseudomonine biosynthesis.
Classes: Siderophore Biosynthesis; Secondary Metabolite Biosynthesis